A diagram of tetrahydrofolate (THF)-dependent methionine transmethylation and glutathione synthesis
Autism and Folate-dependent One-carbon Metabolism: Serendipity and Critical Branch-point Decisions in Science. S. Jill James. Glob Adv Health Med. 2013 Nov;2(6):48-51. PMC3865377, F1

A diagram of tetrahydrofolate (THF)-dependent methionine transmethylation and glutathione synthesis. The methionine cycle (transmethylation) involves the regeneration of methionine from homocysteine via the B12-dependent transfer of a methyl group from 5-methyl-tetrahydrofolate (5-CH3THF) via the methionine synthase (MS) reaction. Methionine is then activated to S-adenosylmethionine (SAM), the methyl donor for multiple cellular methyltransferase (MTase) reactions and the methylation of essential molecules such as DNA, RNA, proteins, phospholipids, creatine, and neurotransmittors. The transfer of the methyl group from SAM results in the demethylated product S-adenosylhomocysteine (SAH). The reversible hydrolysis of SAH to homocysteine and adenosine by the SAH hydrolase (SAHH) reaction completes the methionine cycle. Homocysteine can then be either remethylated to methionine or irreversibly removed from the methionine cycle by cystathionine beta synthase (CBS). This is a one-way reaction that permanently removes homocysteine from the methionine cycle and initiates the transsulfuration pathway for the synthesis of cysteine and glutathione. Glutathione is shown in its active reduced form (GSH) and its inactive oxidized disulfide form (GSSG). Glutathione is present in millimolar concentrations inside the cell and is the major determinant of intracellular redox homeostasis. Cell functions affected by perturbations in these interwoven pathways include proliferation (eg, immune function, DNA synthesis and repair), essential methylation (eg, DNA, RNA, protein, phospholipid, neurotranmittors, creatine), and redox homeostasis (eg, cell signaling, detoxification, stress response, cell cycle progression, and apoptosis).
